MNXR147216: phosphatidylcholine phospholipase

Reaction: sn-glycerol 3-phosphocholine (MNXM1369256) + 2 a carboxylate (MNXM739617) = a phosphatidylcholine (MNXM726688) + 2 H2O (WATER)
Not balanced or not checked.
Compounds:
- sn-glycerol 3-phosphocholine (MNXM1369256; chebi:16870), C8H20NO6P, charge 0, SMILES C[N+](C)(C)CCOP(=O)([O-])OC[C@H](O)CO
- a carboxylate (MNXM739617; metacycM:Carboxylates), CO2*, charge -1, SMILES [*]C(=O)[O-]
- a phosphatidylcholine (MNXM726688; metacycM:PHOSPHATIDYLCHOLINE), C10H19NO8P*2, charge 1, SMILES [*]C(=O)OC[C@H](COP(=O)(O)OCC[N+](C)(C)C)OC([*])=O
- H2O (WATER; mnx:WATER), H2O, charge 0, SMILES [H]O[H]
EC numbers: 3.1.1

The same reaction in each source database:
- MetaCyc RXN-14899 (phosphatidylcholine phospholipase): a phosphatidylcholine + 2 H2O => sn-glycero-3-phosphocholine + 2 a carboxylate + 2 H+
